Reaction: a protein with sequence GKFKK (MNXM21349) + a protein with sequence SGVFTQ (MNXM21351) = a protein with sequence SGVTFQGKFKK (MNXM21352)
Not balanced or not checked.
Compounds:
- a protein with sequence GKFKK (MNXM21349; metacycM:Protein-with-sequence-GKFKK)
- a protein with sequence SGVFTQ (MNXM21351; metacycM:Protein-with-sequence-SGVFTQ)
- a protein with sequence SGVTFQGKFKK (MNXM21352; metacycM:Protein-with-sequence-SGVTFQGKFKK)

The same reaction in each source database:
- ModelSEED: Protein-with-sequence-SGVTFQGKFKK = Protein-with-sequence-GKFKK + Protein-with-sequence-SGVFTQ

Names: severe acute respiratory syndrome coronavirus main protease; 3C-like protease; 3cLpro; Mpro; RXN-11144.c; SARS 3C-like protease; SARS coronavirus 3CL protease; SARS coronavirus main peptidase; SARS coronavirus main protease; SARS coronavirus main proteinase; SARS-CoV 3CLpro enzyme; SARS-CoV Mpro; SARS-CoV main protease; coronavirus 3C-like protease
EC numbers: 3.4.22.69 (SARS coronavirus main proteinase)
Source identifiers: ModelSEED rxn21433
MetaNetX MNXR175938
